DPY19L2P2 (Homo sapiens): relations recorded in Comparative Toxicogenomics Database
Gene-to-gene relations here were derived automatically, often by joining two papers through a shared chemical. They need not mean that one gene acts on the other.

DPY19L2P2 has its expression controlled by NOG [PMID 27188386].
DPY19L2P2 is affected by N,N-diethyl-m-toluamide [PMID 28991164]; Resveratrol [PMID 23557933]; acrylamide [PMID 32763439]; aflatoxin B1 [PMID 22100608, 27153756]; benzo[a]pyrene [PMID 27901495, 32234424]; birabresib [PMID 35486664]; cisplatin [PMID 27392435]; dorsomorphin [PMID 27188386]; fipronil [PMID 28991164]; methylmercury chloride [PMID 28001369]; nickel sulfate [PMID 22714537]; panobinostat [PMID 26272509, 27188386]; pentanal [PMID 26079696]; phenylmercury acetate [PMID 26272509, 27188386]; silicon dioxide [PMID 25895662]; sodium arsenite [PMID 29301061]; trichostatin A [PMID 24935251, 26272509, 27188386]; triclosan [PMID 30510588]; valproic acid [PMID 24935251].